Hydrogen sulfide biosynthesis in Desulforamulus reducens (strain ATCC BAA-1160 / DSM 100696 / MI-1) (Desulfotomaculum reducens)

Class: Sulfur metabolism

Sub-pathway: sulfite from sulfate
Step 1 of 3: Sulfate adenylyltransferase, gene sat (Dred_0635), UniProt A4J272, EC 2.7.7.4
  sulfate + ATP + H(+) = adenosine 5'-phosphosulfate + diphosphate [RHEA:18133]
  Evidence for the pathway: by sequence model
